Receptor
Organism: Homo sapiens
Source: UniProt keyword, keyword

Members (1655):
- ABCC8, ABCC9, ACE2, ACKR1, ACKR2, ACKR3, ACKR4, ACVR1, ACVR1B, ACVR1C, ACVR2A, ACVR2B, ACVRL1, ADAM22, ADCYAP1R1, ADGRA1, ADGRA2, ADGRA3, ADGRB1, ADGRB2, ADGRB3, ADGRD1, ADGRD2, ADGRE1, ADGRE2, ADGRE3, ADGRE4P, ADGRE5, ADGRF1, ADGRF2P, ADGRF3, ADGRF4, ADGRF5, ADGRG1, ADGRG2, ADGRG3, ADGRG4, ADGRG5, ADGRG6, ADGRG7, ADGRL1, ADGRL2, ADGRL3, ADGRL4, ADGRV1, ADIPOR1, ADIPOR2, ADORA1, ADORA2A, ADORA2B
- ADORA3, ADRA1A, ADRA1B, ADRA1D, ADRA2A, ADRA2B, ADRA2C, ADRB1, ADRB2, ADRB3, AGER, AGTR1, AGTR2, AHR, ALK, AMFR, AMHR2, ANPEP, ANTXR1, ANTXR2, ANXA2R, ANXA9, APLNR, APOBR, AR, ASGR1, ASGR2, ATP6AP2, ATRN, AVPR1A, AVPR1B, AVPR2, AXL, BCAM, BDKRB1, BDKRB2, BMPR1A, BMPR1B, BMPR2, BRS3, BSG, BTLA, C3AR1, C5AR1, C5AR2, CALCR, CALCRL, CASR, CCKAR, CCKBR
- CCR1, CCR10, CCR2, CCR3, CCR4, CCR5, CCR6, CCR7, CCR8, CCR9, CCRL2, CD160, CD180, CD200R1, CD200R1L, CD209, CD226, CD244, CD247, CD27, CD274, CD28, CD300A, CD300C, CD300E, CD300LB, CD300LD, CD300LF, CD300LG, CD302, CD36, CD38, CD3D, CD3E, CD3G, CD4, CD40, CD44, CD46, CD5, CD55, CD69, CD7, CD72, CD79A, CD79B, CD80, CD81, CD84, CD86
- CD93, CDHR1, CDHR3, CDK1, CELSR1, CELSR2, CELSR3, CHRM1, CHRM2, CHRM3, CHRM4, CHRM5, CHRNA1, CHRNA10, CHRNA2, CHRNA3, CHRNA4, CHRNA5, CHRNA6, CHRNA7, CHRNA9, CHRNB1, CHRNB2, CHRNB3, CHRNB4, CHRND, CHRNE, CHRNG, CLDN1, CLDN6, CLDN9, CLEC12A, CLEC12B, CLEC17A, CLEC1B, CLEC2A, CLEC2D, CLEC4F, CLEC4G, CLEC4M, CLEC5A, CLEC7A, CLEC9A, CMKLR1, CMKLR2, CNR1, CNR2, CNTFR, COLEC12, CR1
- CR2, CRHR1, CRHR2, CRLF1, CRLF2, CRY1, CRY2, CSF1R, CSF2RA, CSF2RB, CSF3R, CUBN, CUL5, CX3CR1, CXADR, CXCR1, CXCR2, CXCR3, CXCR4, CXCR5, CXCR6, CYSLTR1, CYSLTR2, DAG1, DCC, DDR1, DDR2, DGCR2, DNER, DPP4, DRD1, DRD2, DRD3, DRD4, DRD5, EDA2R, EDAR, EDNRA, EDNRB, EFNB2, EFNB3, EGFR, EPHA1, EPHA10, EPHA2, EPHA3, EPHA4, EPHA5, EPHA6, EPHA7
- EPHA8, EPHB1, EPHB2, EPHB3, EPHB4, EPHB6, EPOR, ERBB2, ERBB3, ERBB4, ESR1, ESR2, ESRRA, ESRRB, ESRRG, EXTL3, F11R, F2R, F2RL1, F2RL2, F2RL3, FAS, FBXW7-AS1, FCAMR, FCAR, FCER1A, FCER1G, FCER2, FCGR1A, FCGR1BP, FCGR2A, FCGR2B, FCGR2C, FCGR3A, FCGR3B, FCGRT, FCMR, FCRL1, FCRL2, FCRL3, FCRL4, FCRL5, FCRL6, FFAR1, FFAR2, FFAR3, FFAR4, FGFR1, FGFR2, FGFR3
- FGFR4, FGFRL1, FLT1, FLT3, FLT4, FLVCR1, FOLR1, FOLR2, FOLR3, FPR1, FPR2, FPR3, FSHR, FZD1, FZD10, FZD2, FZD3, FZD4, FZD5, FZD6, FZD7, FZD8, FZD9, GABBR1, GABBR2, GABRA1, GABRA2, GABRA3, GABRA4, GABRA5, GABRA6, GABRB1, GABRB2, GABRB3, GALR1, GALR2, GALR3, GCGR, GFRA1, GFRA2, GFRA3, GFRA4, GFRAL, GHR, GHRHR, GHSR, GIPR, GLP1R, GLP2R, GLRA1
- GLRA2, GLRA3, GLRB, GNRHR, GNRHR2, GP2, GP6, GPBAR1, GPER1, GPR101, GPR119, GPR12, GPR132, GPR135, GPR139, GPR141, GPR142, GPR143, GPR146, GPR148, GPR149, GPR15, GPR150, GPR151, GPR152, GPR153, GPR156, GPR157, GPR158, GPR160, GPR161, GPR162, GPR17, GPR171, GPR173, GPR174, GPR176, GPR179, GPR18, GPR182, GPR183, GPR19, GPR20, GPR21, GPR22, GPR25, GPR26, GPR27, GPR3, GPR31
- GPR32, GPR32P1, GPR33, GPR34, GPR35, GPR37, GPR37L1, GPR39, GPR4, GPR42, GPR45, GPR50, GPR52, GPR55, GPR6, GPR61, GPR62, GPR63, GPR65, GPR68, GPR75, GPR78, GPR82, GPR83, GPR84, GPR85, GPR87, GPR88, GPRC5A, GPRC5B, GPRC5C, GPRC5D, GPRC6A, GRIA1, GRIA2, GRIA3, GRIA4, GRID1, GRID2, GRIK1, GRIK2, GRIK3, GRIK4, GRIK5, GRIN1, GRIN2A, GRIN2B, GRIN2C, GRIN2D, GRIN3A
- GRIN3B, GRM1, GRM2, GRM3, GRM4, GRM5, GRM6, GRM7, GRM8, GRPR, GUCY2C, GYPA, HAVCR1, HBEGF, HCAR1, HCAR2, HCAR3, HCRTR1, HCRTR2, HNF4A, HNF4G, HRH1, HRH2, HRH3, HRH4, HSPA1A, HSPA1B, HTR1A, HTR1B, HTR1D, HTR1E, HTR1F, HTR2A, HTR2B, HTR2C, HTR3A, HTR3B, HTR3C, HTR3D, HTR3E, HTR4, HTR5A, HTR6, HTR7, HYAL2, ICAM1, IDE, IFNAR1, IFNAR2, IFNGR1
- IFNGR2, IFNLR1, IGF1R, IGF2R, IGFLR1, IGSF1, IGSF11, IGSF8, IL10RA, IL10RB, IL11RA, IL12RB1, IL12RB2, IL13RA1, IL13RA2, IL15RA, IL17RA, IL17RB, IL17RC, IL17RD, IL17RE, IL18R1, IL18RAP, IL1R1, IL1R2, IL1RAP, IL1RAPL1, IL1RAPL2, IL1RL1, IL1RL2, IL20RA, IL20RB, IL21R, IL22RA1, IL22RA2, IL23R, IL27RA, IL2RA, IL2RB, IL2RG, IL31RA, IL3RA, IL4R, IL5RA, IL6R, IL6ST, IL7R, IL9R, ILDR1, IMPG1
- IMPG2, INSR, INSRR, ITGA1, ITGA10, ITGA11, ITGA2, ITGA2B, ITGA3, ITGA4, ITGA5, ITGA6, ITGA7, ITGA8, ITGA9, ITGAD, ITGAE, ITGAL, ITGAM, ITGAV, ITGAX, ITGB1, ITGB2, ITGB3, ITGB4, ITGB5, ITGB6, ITGB7, ITGB8, ITPR1, ITPR2, ITPR3, IZUMO1R, KDELR1, KDELR2, KDELR3, KDR, KIR2DL1, KIR2DL2, KIR2DL3, KIR2DL4, KIR2DL5A, KIR2DL5B, KIR2DS1, KIR2DS2, KIR2DS3, KIR2DS4, KIR2DS5, KIR3DL1, KIR3DL2
- KIR3DL3, KIR3DS1, KISS1R, KIT, KLRB1, KLRC1, KLRC2, KLRC3, KLRC4, KLRD1, KLRF1, KLRF2, KLRG1, KLRK1, LAIR1, LAIR2, LAMP1, LBR, LDLR, LDLRAD1, LDLRAD2, LDLRAD3, LEPR, LGR4, LGR5, LGR6, LHCGR, LIFR, LILRA1, LILRA2, LILRA3, LILRA4, LILRA5, LILRA6, LILRB1, LILRB2, LILRB3, LILRB4, LILRB5, LMBR1, LMBR1L, LPAR1, LPAR2, LPAR3, LPAR4, LPAR5, LPAR6, LRP1, LRP10, LRP11
- LRP12, LRP1B, LRP2, LRP3, LRP4, LRP5, LRP6, LRP8, LSR, LTB4R, LTB4R2, LTBR, LTK, LY75, LYVE1, M6PR, MARCO, MAS1, MAS1L, MC1R, MC2R, MC3R, MC4R, MC5R, MCHR1, MCHR2, MERTK, MET, MLNR, MMD, MMD2, MOG, MPIG6B, MPL, MRC1, MRC2, MRGPRD, MRGPRE, MRGPRF, MRGPRG, MRGPRX1, MRGPRX2, MRGPRX3, MRGPRX4, MS4A10, MS4A12, MS4A14, MS4A15, MS4A2, MS4A3
- MS4A4A, MS4A4E, MS4A5, MS4A6A, MS4A6E, MS4A7, MS4A8, MSR1, MST1R, MTNR1A, MTNR1B, MUSK, MYH10, MYH9, NCAM1, NCR1, NCR2, NCR3, NECTIN1, NECTIN2, NECTIN4, NETO1, NETO2, NGFR, NIPAL4, NISCH, NMBR, NMUR1, NMUR2, NOTCH1, NOTCH2, NOTCH3, NOTCH4, NPBWR1, NPBWR2, NPC1, NPFFR1, NPFFR2, NPR1, NPR2, NPR3, NPSR1, NPTXR, NPY1R, NPY2R, NPY4R, NPY4R2, NPY5R, NPY6R, NR0B1
- NR0B2, NR1D1, NR1D2, NR1H2, NR1H3, NR1H4, NR1I2, NR1I3, NR2C1, NR2C2, NR2E1, NR2E3, NR2F1, NR2F2, NR2F6, NR3C1, NR3C2, NR4A1, NR4A2, NR4A3, NR5A1, NR5A2, NR6A1, NRP1, NRP2, NTRK1, NTRK2, NTRK3, NTSR1, NTSR2, NUS1, OGFR, OGFRL1, OLR1, OPN1LW, OPN1MW, OPN1MW2, OPN1MW3, OPN1SW, OPN3, OPN4, OPN5, OPRD1, OPRK1, OPRL1, OPRM1, OR10A2, OR10A3, OR10A4, OR10A5
- OR10A6, OR10A7, OR10AC1, OR10AD1, OR10AG1, OR10C1, OR10D3, OR10D4P, OR10G2, OR10G3, OR10G4, OR10G6, OR10G7, OR10G8, OR10G9, OR10H1, OR10H2, OR10H3, OR10H4, OR10H5, OR10J1, OR10J3, OR10J4, OR10J5, OR10J6P, OR10K1, OR10K2, OR10P1, OR10Q1, OR10R2, OR10S1, OR10T2, OR10V1, OR10W1, OR10X1, OR10Z1, OR11A1, OR11G2, OR11H1, OR11H12, OR11H2, OR11H4, OR11H6, OR11H7, OR11L1, OR12D1, OR12D2, OR12D3, OR13A1, OR13C2
- OR13C3, OR13C4, OR13C5, OR13C6P, OR13C8, OR13C9, OR13D1, OR13F1, OR13G1, OR13H1, OR13J1, OR14A16, OR14A2, OR14C36, OR14I1, OR14J1, OR14K1, OR14L1, OR1A1, OR1A2, OR1B1, OR1C1, OR1D2, OR1D4, OR1D5, OR1E1, OR1E2, OR1E3, OR1F1, OR1F12P, OR1F2P, OR1G1, OR1I1, OR1J1, OR1J2, OR1J4, OR1K1, OR1L1, OR1L3, OR1L4, OR1L6, OR1L8, OR1M1, OR1N1, OR1N2, OR1P1, OR1Q1, OR1S1, OR1S2, OR2A1
- OR2A12, OR2A14, OR2A2, OR2A25, OR2A4, OR2A5, OR2A7, OR2AE1, OR2AG1, OR2AG2, OR2AJ1, OR2AK2, OR2AP1, OR2AT4, OR2B11, OR2B2, OR2B3, OR2B6, OR2B8, OR2C1, OR2C3, OR2D2, OR2D3, OR2F1, OR2F2, OR2G2, OR2G3, OR2G6, OR2H1, OR2H2, OR2I1, OR2J1, OR2J2, OR2J3, OR2K2, OR2L13, OR2L2, OR2L3, OR2L5, OR2L8, OR2M2, OR2M3, OR2M4, OR2M5, OR2M7, OR2S2, OR2T1, OR2T10, OR2T11, OR2T12
- OR2T2, OR2T27, OR2T29, OR2T3, OR2T33, OR2T34, OR2T35, OR2T4, OR2T5, OR2T6, OR2T7, OR2T8, OR2V1, OR2V2, OR2W1, OR2W3, OR2W5P, OR2W6P, OR2Y1, OR2Z1, OR3A1, OR3A2, OR3A3, OR3A4P, OR4A15, OR4A16, OR4A47, OR4A4P, OR4A5, OR4A8, OR4B1, OR4C11, OR4C12, OR4C13, OR4C15, OR4C16, OR4C3, OR4C45, OR4C46, OR4C5, OR4C6, OR4D1, OR4D10, OR4D11, OR4D2, OR4D5, OR4D6, OR4D9, OR4E1, OR4E2
- OR4F15, OR4F17, OR4F21, OR4F3, OR4F4, OR4F5, OR4F6, OR4K1, OR4K13, OR4K14, OR4K15, OR4K17, OR4K2, OR4K3, OR4K5, OR4L1, OR4M1, OR4M2, OR4M2B, OR4N2, OR4N4, OR4N4C, OR4N5, OR4P4, OR4Q2, OR4Q3, OR4S1, OR4S2, OR4X1, OR4X2, OR51A2, OR51A4, OR51A7, OR51B2, OR51B4, OR51B5, OR51B6, OR51C1, OR51D1, OR51E1, OR51E2, OR51F1, OR51F2, OR51G1, OR51G2, OR51H1, OR51I1, OR51I2, OR51J1, OR51L1
- OR51M1, OR51Q1, OR51S1, OR51T1, OR51V1, OR52A1, OR52A4P, OR52A5, OR52B2, OR52B4, OR52B6, OR52D1, OR52E1, OR52E2, OR52E4, OR52E5, OR52E6, OR52E8, OR52H1, OR52I1, OR52I2, OR52J3, OR52K1, OR52K2, OR52L1, OR52L2P, OR52M1, OR52N1, OR52N2, OR52N4, OR52N5, OR52P1, OR52R1, OR52W1, OR52Z1P, OR56A1, OR56A3, OR56A4, OR56A5, OR56B1, OR56B2, OR56B4, OR5A1, OR5A2, OR5AC1, OR5AC2, OR5AK2, OR5AK3P, OR5AL1, OR5AN1
- OR5AP2, OR5AR1, OR5AS1, OR5AU1, OR5B12, OR5B17, OR5B2, OR5B21, OR5B3, OR5BS1, OR5C1, OR5D13, OR5D14, OR5D16, OR5D18, OR5F1, OR5G3, OR5H1, OR5H14, OR5H15, OR5H2, OR5H6, OR5H8, OR5I1, OR5J2, OR5K1, OR5K2, OR5K3, OR5K4, OR5L1, OR5L2, OR5M1, OR5M10, OR5M11, OR5M3, OR5M8, OR5M9, OR5P2, OR5P3, OR5T1, OR5T2, OR5T3, OR5V1, OR5W2, OR6A2, OR6B1, OR6B2, OR6B3, OR6C1, OR6C2
- OR6C3, OR6C4, OR6C6, OR6C65, OR6C68, OR6C70, OR6C74, OR6C75, OR6C76, OR6F1, OR6J1, OR6K2, OR6K3, OR6K6, OR6M1, OR6N1, OR6N2, OR6P1, OR6Q1, OR6S1, OR6T1, OR6V1, OR6X1, OR6Y1, OR7A10, OR7A17, OR7A2P, OR7A5, OR7C1, OR7C2, OR7D2, OR7D4, OR7E24, OR7G1, OR7G2, OR7G3, OR8A1, OR8B12, OR8B2, OR8B3, OR8B4, OR8B8, OR8D1, OR8D2, OR8D4, OR8G1, OR8G2P, OR8G3, OR8G5, OR8H1
- OR8H2, OR8H3, OR8I2, OR8J1, OR8J2, OR8J3, OR8K1, OR8K3, OR8K5, OR8S1, OR8U1, OR8U3, OR8U8, OR8U9, OR9A1P, OR9A2, OR9A4, OR9G1, OR9G4, OR9G9, OR9H1, OR9I1, OR9K2, OR9Q1, OR9Q2, OSCAR, OSMR, OXER1, OXGR1, OXTR, P2RX1, P2RX2, P2RX3, P2RX4, P2RX5, P2RX6, P2RX7, P2RY1, P2RY10, P2RY11, P2RY12, P2RY13, P2RY14, P2RY2, P2RY4, P2RY6, P2RY8, PAQR5, PAQR6, PAQR7
- PAQR8, PAQR9, PCDH10, PDCD1LG2, PDGFRA, PDGFRB, PGR, PGRMC1, PGRMC2, PHB2, PILRA, PILRB, PKHD1, PKHD1L1, PLA2R1, PLAUR, PLSCR1, PLXNA3, PLXNA4, PLXNB1, PLXNB2, PLXNB3, PLXNC1, PLXND1, PPARA, PPARD, PPARG, PRLHR, PRLR, PROCR, PROKR1, PROKR2, PTAFR, PTCH1, PTCH2, PTCRA, PTGDR, PTGDR2, PTGER1, PTGER2, PTGER3, PTGER4, PTGFR, PTGIR, PTH1R, PTH2R, PTK7, PTPRD, PTPRF, PTPRK
- PTPRM, PTPRN, PTPRN2, PTPRO, PTPRQ, PTPRR, PTPRS, PTPRT, PTPRU, PVR, PVRIG, QRFPR, RAMP1, RAMP2, RAMP3, RARA, RARB, RARG, RELT, RET, RGR, RHO, RIPK4, RNF139, ROBO1, ROBO2, ROBO3, ROBO4, ROR1, ROR2, RORA, RORB, RORC, ROS1, RPSA, RPSA2, RRH, RTN4R, RTN4RL1, RTN4RL2, RXFP1, RXFP2, RXFP3, RXFP4, RXRA, RXRB, RXRG, RYK, RYR1, RYR2
- RYR3, S1PR1, S1PR2, S1PR3, S1PR4, S1PR5, SARG, SCARA5, SCARB1, SCARB2, SCARF1, SCARF2, SCTR, SELPLG, SEMA4D, SIGMAR1, SLAMF1, SLAMF6, SLAMF7, SLC10A1, SLC1A5, SLC20A1, SLC20A2, SLC22A17, SLC3A2, SLC52A1, SLC52A2, SLC7A1, SMO, SORL1, SORT1, SRA1, SRPRA, SRPRB, SSC5D, SSTR1, SSTR2, SSTR3, SSTR4, SSTR5, STAB1, STAB2, STRA6, SUCNR1, SUSD2, TAAR1, TAAR2, TAAR3P, TAAR5, TAAR6
- TAAR8, TAAR9, TACR1, TACR2, TACR3, TAPT1, TARM1, TAS1R1, TAS1R2, TAS1R3, TAS2R1, TAS2R10, TAS2R13, TAS2R14, TAS2R16, TAS2R19, TAS2R2, TAS2R20, TAS2R3, TAS2R30, TAS2R31, TAS2R33, TAS2R36, TAS2R38, TAS2R39, TAS2R4, TAS2R40, TAS2R41, TAS2R42, TAS2R43, TAS2R45, TAS2R46, TAS2R5, TAS2R50, TAS2R60, TAS2R7, TAS2R8, TAS2R9, TBXA2R, TEK, TFR2, TFRC, TGFBR1, TGFBR2, TGFBR3, THBD, THRA, THRAP3, THRB, TIE1
- TLR1, TLR10, TLR2, TLR3, TLR4, TLR5, TLR6, TLR7, TLR8, TLR9, TMEM123, TMEM219, TNFRSF10A, TNFRSF10B, TNFRSF10C, TNFRSF10D, TNFRSF11A, TNFRSF11B, TNFRSF12A, TNFRSF13B, TNFRSF13C, TNFRSF14, TNFRSF17, TNFRSF18, TNFRSF19, TNFRSF1A, TNFRSF1B, TNFRSF21, TNFRSF25, TNFRSF4, TNFRSF6B, TNFRSF8, TNFRSF9, TNFSF11, TOMM22, TRA, TRAC, TRAJ3, TRAJ42, TRAV1-1, TRAV1-2, TRAV10, TRAV12-1, TRAV12-2, TRAV12-3, TRAV13-1, TRAV13-2, TRAV14DV4, TRAV16, TRAV17
- TRAV18, TRAV19, TRAV2, TRAV20, TRAV21, TRAV22, TRAV23DV6, TRAV24, TRAV25, TRAV26-1, TRAV26-2, TRAV27, TRAV29DV5, TRAV3, TRAV30, TRAV34, TRAV35, TRAV36DV7, TRAV38-1, TRAV38-2DV8, TRAV39, TRAV4, TRAV40, TRAV41, TRAV5, TRAV6, TRAV7, TRAV8-1, TRAV8-2, TRAV8-3, TRAV8-4, TRAV8-6, TRAV9-1, TRAV9-2, TRB, TRBC1, TRBC2, TRBD1, TRBJ1-1, TRBJ1-2, TRBJ1-3, TRBJ1-4, TRBJ1-5, TRBJ1-6, TRBJ2-1, TRBJ2-2, TRBJ2-3, TRBJ2-4, TRBJ2-5, TRBJ2-6
- TRBJ2-7, TRBV10-1, TRBV10-2, TRBV10-3, TRBV11-1, TRBV11-2, TRBV11-3, TRBV12-3, TRBV12-4, TRBV12-5, TRBV13, TRBV14, TRBV16, TRBV17, TRBV18, TRBV19, TRBV2, TRBV20-1, TRBV23-1, TRBV24-1, TRBV25-1, TRBV27, TRBV28, TRBV29-1, TRBV3-1, TRBV30, TRBV4-1, TRBV4-2, TRBV4-3, TRBV5-1, TRBV5-3, TRBV5-4, TRBV5-5, TRBV5-6, TRBV5-7, TRBV5-8, TRBV6-1, TRBV6-2, TRBV6-3, TRBV6-4, TRBV6-5, TRBV6-6, TRBV6-7, TRBV6-8, TRBV6-9, TRBV7-1, TRBV7-2, TRBV7-3, TRBV7-4, TRBV7-6
- TRBV7-7, TRBV7-8, TRBV7-9, TRBV9, TRDC, TRDD1, TRDJ1, TRDV1, TRDV2, TRDV3, TREM1, TREM2, TREML1, TREML2, TRGC1, TRGC2, TRGJ1, TRGV1, TRGV10, TRGV11, TRGV2, TRGV3, TRGV4, TRGV5, TRGV8, TRGV9, TRHR, TRPM1, TRPM5, TSHR, TSPO, TSPO2, TYRO3, UNC5A, UNC5B, UNC5C, UNC5D, UTS2R, VDR, VIPR1, VIPR2, VLDLR, VN1R1, VN1R17P, VN1R2, VN1R3, VN1R4, VN1R5, VSIR, XCR1
- ZACN, ZFYVE9, ZP2, ZP3, ZP4